MNXR186348: reaction in the MetaNetX namespace

Reaction: diphosphate + AMP + Pseudomonoyl-CoAs = ATP + CoA + Pseudomonic-Acids
Mass and charge balanced.

The same reaction in each source database:
- ModelSEED rxn45525: ATP + CoA + Pseudomonic-Acids = PPi + AMP + H+ + Pseudomonoyl-CoAs
